MNXR207005: reaction in the MetaNetX namespace

Reaction: diphosphate (MNXM11) + thiamine phosphate (MNXM662) = 2-Methyl-4-amino-5-hydroxymethylpyrimidine diphosphate (MNXM1560261) + H(+) (MNXM1) + 4-methyl-5-(2-phosphooxyethyl)-thiazole (MNXM960)
Mass and charge balanced.

The same reaction in each source database:
- VMH TMPPP: h + 4-Methyl-5-(2-phosphoethyl)-thiazole + 2-Methyl-4-amino-5-hydroxymethylpyrimidine diphosphate => Diphosphate + Thiamin monophosphate
